ITGA9: innate immunity interactions
Curated in InnateDB. Organism: Homo sapiens.

- ITGA9 interacts with ITGB7 (physical association). anti bait coimmunoprecipitation, B cell, B-lymphoblastoid cell line, PMID 21060781